PGI2 metabolism and vascular disorders in premature and full-term newborn
Molecular Mechanisms Regulating the Vascular Prostacyclin Pathways and Their Adaptation during Pregnancy and in the Newborn. Batoule H. Majed, et al. Pharmacol Rev. 2012 Jul;64(3):540-582. PMC3400831, F8

PGI2 metabolism and vascular disorders in premature and full-term newborn. In the premature newborn, PRs and endogenous modulators of PG metabolic pathways are not fully developed and thereby predispose to certain neonatal vascular disorders. In ductus arteriosus (DA) of premature newborn, the increased PGIS, decreased phosphodiesterase (PDE) and cAMP metabolism, and increased vasodilator EP4 receptor, together with decreased PGE2 catabolism in the lung, lead to increased PGI2 and PGE2 availability and vasodilator sensitivity, impaired DA constriction at birth, and patent DA. In the brain, prematurity is associated with increased COX2, decreased PDE, and decreased vasoconstrictor EP1 and EP3 receptors, which, together with decreased PGE2 catabolism in the lung, lead to increased PGI2 and PGE2 production and sensitivity in the cerebral circulation, narrow cerebral BP autoregulation, and increased blood flow to immature cerebral vasculature and result in intraventricular hemorrhage. In addition, in the brain, perinatal cerebral hypoxia and ischemia increase COX2 expression and PGI2 and PGE2 production, leading to increased CBF to ischemic tissue, reperfusion injury, neurovascular cell damage, and hypoxic ischemic encephalopathy. Increased COX2 activity also increases ROS that favors increased TXAS activity over PGIS, leading to increased TXA2 production and further increase in neurovascular cell injury. In the retina, similar to the brain, prematurity could affect the PG pathway with increased COX2, decreased PDE, decreased vasoconstrictor EP1 and EP3 receptors, increased PGI2 and PGE2 production and vascular sensitivity to vasodilating PGE2, resulting in narrow retinal BP autoregulation, and reperfusion injury, leading to retinopathy of prematurity. Because of the immature antioxidant system in the premature retina, the increased oxygen saturation accompanying the increase in retinal blood flow results in increased ROS that leads to increased TXA2synthesis, and further retinal vascular damage and aggravation of retinopathy of prematurity. In an ill newborn, perinatal hypoxia or sepsis causes pulmonary vascular damage and endothelial dysfunction, leading to deficient PGI2 and increased TXA2 production in pulmonary vessels, increased PVR, and PPHN. Modulators of PG synthesis/activity such as indomethacin and EP4 antagonist inhibit the increase in the vasodilator PGI2 and PGE2 production and activity in PDA. Indomethacin could decrease the increased cerebral production of PGI2 and PGE2, contributing to intraventricular hemorrhage. A specific IP2 analog 15R-TIC is cytoprotective in hypoxic ischemic encephalopathy. Antioxidants and TXAS inhibitors decrease ROS and TXA2 in reperfusion injuries of the neonatal retina. IP receptor agonists can compensate for the deficient PGI2 activity in PPHN.
